Curated chemical-gene interactions, Comparative Toxicogenomics Database
Organism: Macaca mulatta

The compound results in decreased activity of protein:
- CYP2E1, CYP4A1 (PMID 12378954)

Compound: 2,2-dichloro-1,1,1-trifluoroethane (MeSH C067411)
